fuscofusarin (cpd31455) in ModelSEED biochemistry

formula C30H17O11, charge -3, mass 556.481; SMILES COC1=C(c2c(OC)cc3cc4oc(C)cc(=O)c4c([O-])c3c2[O-])C(=O)c2c(cc3oc(C)cc(=O)c3c2[O-])C1=O; InChIKey IYXVLWPSMYUNNQ-UHFFFAOYSA-K

MetaCyc CPD-18248

Formed in:
- NAD-P-OR-NOP + dimeric rubrofusarin-9-hydroxyrubrofusarin <=> H+ + NADH-P-OR-NOP + fuscofusarin (rxn48561)
Consumed in:
- O2 + NADH-P-OR-NOP + fuscofusarin <=> H2O + NAD-P-OR-NOP + dimeric 9-hydroxyrubrofusarin-fuscofusarin (rxn40754)